Caption: Incorporation of exogenous metabolites into sialic acid biosynthesis. Left panel shows the sialic acid biosynthetic pathway initiated within the cytosol, which starts with a series of steps whereby glucose is sequentially converted to UDP-GlcNAc. The succeeding essential steps involve the bifunctional enzymes encoded by GNE: UDP-GlcNAc 2-epimerase which epimerizes UDP-GlcNac into ManNAc, and ManNAc kinase which catalyzes the phosphorylation of ManNAc into ManNAc-6-P. The next two steps in the pathway eventually convert ManNAc-6-P into NeuAc. Activation of free NeuAc into CMP-NeuAc occurs in the nucleus. CMP-NeuAc is later transported to the Golgi apparatus. Sialic acids are ultimately transferred to oligosaccharide chains of gangliosides or sialoglycoproteins become sialylated (sialic acid conjugates). Right panel depicts a situation whereby the activity of the bifunctional enzyme is reduced because of mutations in GNE, resulting into decreased sialic acid production (and sialylation) of gangliosides or sialoglycoproteins, and reduced functional status of skeletal muscles in DMRV/hIBM. Middle panel shows the steps whereby exogenous sialic acids are incorporated into the pathway, improving sialylation status of sialic acid conjugates, and contributing to the improvement of skeletal muscle function in DMRV/hIBM.
Paper: A preclinical trial of sialic acid metabolites on distal myopathy with rimmed vacuoles/hereditary inclusion body myopathy, a sugar-deficient myopathy: a review. May Christine V. Malicdan, et al. Ther Adv Neurol Disord. 2010 Mar;3(2):127-135. PMC3002646, F2
Pathway figure: Incorporation of exogenous metabolites into sialic acid biosynthesis
